CHD3: innate immunity interactions
Curated in InnateDB. Organism: Homo sapiens.

- CTTN physically associates with CHD3 (physical association). two hybrid, PMID 16169070